5-O-beta-D-Mycaminosyltylactone (cpd08798) in ModelSEED biochemistry

formula C31H54NO8, charge 1, mass 568.0; SMILES CC[C@H]1C[C@@H](C)C(=O)/C=C/C(C)=C/[C@H](C)[C@@H](CC)OC(=O)C[C@@H](O)[C@H](C)[C@H]1O[C@@H]1O[C@H](C)[C@@H](O)[C@H]([NH+](C)C)[C@H]1O; InChIKey BMKVJAXXBOWJEE-BPFVPZITSA-O

Synonyms: (4R,5S,6S,7S,9R,11E,13E,15S,16R)-7,16-diethyl-4-hydroxy-5,9,13,15-tetramethyl-2,10-dioxooxacyclohexadeca-11,13-dien-6-yl 3,6-dideoxy-3-(dimethylazaniumyl)-beta-D-glucopyranoside; 5-O-beta-mycaminosyltylactone

KEGG C12001; MetaCyc CPD-15947; ChEBI 76802

Formed in:
- dTDP-D-mycaminose + Tylactone <=> H+ + dTDP + 5-O-beta-D-Mycaminosyltylactone (rxn04311, EC 2.4.1.316)
Consumed in:
- NADPH + O2 + 5-O-beta-D-Mycaminosyltylactone => H2O + NADP + 5-O-beta-D-Mycaminosyltylonolide (rxn04310)
- 3 NADPH + 3 O2 + 3 H+ + 5-O-beta-D-Mycaminosyltylactone => 4 H2O + 3 NADP + 5-O-beta-D-Mycaminosyltylonolide (rxn15616)
- 2 NADPH + 2 O2 + 2 H+ + 5-O-beta-D-Mycaminosyltylactone => 3 H2O + 2 NADP + 20-Oxo-5-O-beta-mycaminosyltylactone (rxn39722)
- O2 + 2 H+ + 5-O-beta-D-Mycaminosyltylactone + 2 Reduced-ferredoxins <=> H2O + 2 Oxidized-ferredoxins + 20-dehydro,23-deoxy-O-mycaminosyltylonolide (rxn45805)